Organism: Arabidopsis thaliana
Source: PlantGSEA

Genes (383):
DFL1, EXO, EFE, CYCA3;2, BEE3, SULTR2;1, AT2G29310, TPS-CIN, FHL, AT3G60700, BS1, AT1G54200, KAI2, A/N-InvD, AT1G72180, AT1G52140, AT2G07671, PDLP7, CXE5, AT5G44440, SMO2-2, PAP3, AT1G52190, SBT3.12, COBL5,
AT1G68110, XTH15, TIM10, AT3G24150, AT3G06680, BGAL3, AGP30, SKOR, NLM1, XTH9, AT1G65370, AT2G17880, AT5G22440, HIPP27, BGAL8, AT2G40230, AT5G60760, AT5G01740, FAF2, MLP43, EXPA5, RALF23, AT4G37110, AT1G11210, BGLU34,
CYP82F1, AT1G48750, AT4G35210, UMAMIT41, PDF2.5, AT1G04290, AT5G14450, AT4G22490, SRS2, AT1G52100, AT1G27670, AT5G22580, AT2G42910, APR2, BNQ2, AT1G19900, AT1G62510, CYP709B2, AT5G55620, LBD40, XTH6, AT5G12940, PKS4, SS1, GH9C2,
P1R1, AT1G76620, AT2G24280, AT2G41760, AT2G21185, AT2G20390, MYB16, FTM1, AT3G23170, EXL5, AT5G15180, AT2G41050, AT1G64460, AT3G07350, AT5G22860, TCX2, AT1G12330, AT4G33810, FDH, LPAT5, AT2G40640, STM, ENODL19, KT1, SAG21,
AT2G37585, RALFL31, TET10, AT4G12410, AT2G34620, SPL3, AT4G33550, AT1G31950, AT5G51670, AT5G51500, AT4G36530, IAA29, AT4G33960, AT2G25980, LAX3, RDR6, AT1G36940, UMAMIT14, AT5G47800, AT4G38660, AT1G44760, GA20OX2, RTE1, AT2G33370, LHCB2.2,
EXPA11, AT2G05790, CLV1, AT1G73650, AT1G28395, LHCB2.3, TEM1, AGP26, BEH1, CCH, LTP5, AT4G25870, EXP3, TBL36, AT4G24340, CYP87A2, ACS11, SLAH3, AT1G68570, AT1G50110, KICP-02, AT1G06930, PME61, SDR5, PMEPCRF,
AT5G38980, AT3G19620, MCC1, AT3G05400, SEOR1, AT5G60670, AT1G36060, NDB1, LCR68, AT3G46490, AGP31, AT4G35150, AT3G53980, GCL1, AT3G51470, AT1G62770, XYL1, AT4G17260, AT5G63180, COPT2, NF-YC12, AT1G06120, AT2G17850, NUDT9, ST2A,
ATH13, AT5G62890, OGG1, AT3G29410, AT1G76210, IQD12, AT5G15740, PIN4, AUG4, AT5G02540, AT5G62340, MYB55, AT1G47340, AT3G01190, AT1G49750, AT1G69080, NIK1, APT3, AT2G42990, XTH32, AT4G15790, RGL3, AT1G10640, HBI1, AT5G57785,
BFN1, iqd33, AT5G60530, AUR2, PRA1.F1, AT5G16030, AT2G35470, IAA1, DIR1, LEP, OFP13, AT3G45160, SMO2-1, AT4G38690, ATCSLA09, FAP3, ADS1, AT3G51400, AT1G06980, HB4, CPUORF47, PIN7, HB28, AT5G54370, HB-2,
TON1B, AT2G41800, ENODL2, MSRB5, AT5G11550, AT4G19380, FAD3, CYP81F4, HB1, GPDHp, AT1G60630, AGP20, AT3G29375, AT1G21050, AT5G48940, PCS1, AT3G10610, AT4G31890, HB53, BEE2, MEE59, ENP, AT1G75980, HKT1, APC10,
AT3G13510, AT2G17650, AT4G22160, AT1G33811, AT5G37790, AT5G66590, mMDH2, AT3G26610, AT5G10770, ZIP2, IDD14, CYP78A6, AT3G62630, OLEO3, AT5G01210, KCS19, PHOT1, WLIM2a, HOL2, GH9B8, ABCI21, AGO3, AT2G19660, TTL1, UVR3,
BR6OX1, GSTU25, AT5G60520, AT1G79620, ABIL1, AT5G05890, AAP2, PPC3, TRM22, AT3G03270, AT3G06130, SULTR1;2, AT3G01450, GER1, NUDT11, AT3G06840, ACA1, LAX2, ACO2, AT2G20930, AT1G49210, ASPGA1, AT5G10400, BLH6, AT1G05020,
AT5G02760, AT2G04850, HVA22C, AT2G21560, AT5G14920, PSAO, AT3G14560, AT5G66800, AT1G33750, SULTR3;1, AT5G53830, AT2G28790, TIP4;1, ABCG5, UXS6, NIP6;1, TRM19, BR6OX2, AT5G66080, AT2G37030, SOB3, HB52, AT5G48500, NAS4, AT4G24780,
AT4G16060, AT1G22060, AT5G42680, RANGAP1, ROT3, TPS5, EMB2775, ROD1, AT1G25320, PSF1, AT3G48970, AT3G53250, XTH7, AT1G49200, AT3G15410, AT4G03340, AT5G49960, DELTA-VPE, ABCB19, UMAMIT11, LSF2, PLC1, AT2G41090, AT3G53400, AT1G44830,
AAP6, AT1G65570, SD1-13, AT3G18050, CYCD3;1, SFP2, AT5G67020, TCP15, DWF4, AT1G26920, AT4G10955, AT3G01810, SUVH4, HAT1, AT5G07030, XTH17, AT4G35720, XTH16, MES10, SEOa, AT3G54080, PIL2, EMB3142, MIPS1, AT1G75590,
ANL2, AT4G12600, AT5G26200, WAT1, AT3G10080, AT5G05880, AT4G24480, AT5G03230

Upregulated in BRZ arf2 (Table S4 PubmedID:18599455)

Gene set: VERT_BRZ-ARF2_UP
Plant form is shaped by a complex network of intrinsic and extrinsic signals. Light-directed growth of seedlings (photomorphogenesis) depends on the coordination of several hormone signals, including brassinosteroids (BRs) and auxin. Although the close relationship between BRs and auxin has been widely reported, the molecular mechanism for combinatorial control of shared target genes has remained elusive. Here we demonstrate that BRs synergistically increase seedling sensitivity to auxin and show that combined treatment with both hormones can increase the magnitude and duration of gene expression. Moreover, we describe a direct connection between the BR-regulated BIN2 kinase and ARF2, a member of the Auxin Response Factor family of transcriptional regulators. Phosphorylation by BIN2 results in loss of ARF2 DNA binding and repression activities. arf2 mutants are less sensitive to changes in endogenous BR levels, whereas a large proportion of genes affected in an arf2 background are returned to near wildtype levels by altering BR biosynthesis. Together, these Data suggest a model where BIN2 increases expression of auxin-induced genes by directly inactivating repressor ARFs, leading to synergistic increases in transcription.
Authors: Liming Lai and Xijin Ge
Collection: Literature
